Pathway figure: Nipping disease in the bud: nSMase2 inhibitors as therapeutics in extracellular vesicle-mediated diseases
Paper: Nipping disease in the bud: nSMase2 inhibitors as therapeutics in extracellular vesicle-mediated diseases. Carolyn Tallon, et al. Drug Discov Today. ;26(7):1656-1668. PMC8364476, F1

Caption: Schematic of extracellular vesicle (EV) biogenesis, cargo content, and physiological roles. EV biogenesis begins with the formation of interluminal vesicles (ILVs) to generate multivesicular bodies (MVBs) via either an endosomal sorting complexes required for transport (ESCRT)-dependent or -independent pathway. (a) ESCRT-dependent biogenesis requires the involvement of the ESCRT machinery to assist in the inward budding and pinching off of the ILVs. (b) ESCRT-independent biogenesis relies on increased ceramide concentrations generated by neutral Sphingomyelinase 2 (nSMase2), causing the membrane to bud inward to form ILVs. (c) MVBs contain many ILVs that can be targeted towards the plasma membrane for extracellular release. (d) The MVB fuses with the plasma membrane and releases the ILVs, which upon extracellular release become EVs. (e) EVs can carry a variety of cargo, both cytosolic and membrane associated, including lipids, proteins, and nucleic acids. (f) The biological consequences of EV release can be physiological, such as the elimination of cellular waste and cell-cell communication, or pathological, where disease-associated cargos contribute to cancer, inflammation, neurodegenerative disease, and infectious disease progression. Abbreviation: SM, sphingomyelin. Figure created with BioRender (BioRender.com).
